Kcna1-Kcna4 complex
Organism: Rattus norvegicus
Source: CORUM 5.0

Subunits:
- Kcna1
- Kcna4